LRFN4 (Homo sapiens): relations recorded in Comparative Toxicogenomics Database

LRFN4 is affected by 17beta-estradiol [PMID 31614463]; FR900359 [PMID 37730182]; N(alpha)-methyl-L-tryptophan [PMID 31054353]; aflatoxin B1 [PMID 30157460]; all-trans-retinoic acid [PMID 23830798]; aristolochic acid A [PMID 33212167]; benzo[a]pyrene [PMID 26238291]; benzo[a]pyrene diol epoxide I [PMID 19150397]; bortezomib [PMID 20977926]; cyclosporin A [PMID 25562108]; doxorubicin [PMID 29803840]; hydrogen peroxide [PMID 20044591]; temozolomide [PMID 31758290]; trichostatin A [PMID 28542535]; valproic acid [PMID 29154799].